dTDP-L-oleandrose (cpd08718) in ModelSEED biochemistry

formula C17H26N2O14P2, charge -2, mass 544.0; SMILES CO[C@H]1C[C@@H](OP(=O)([O-])OP(=O)([O-])OC[C@H]2O[C@@H](n3cc(C)c(=O)[nH]c3=O)C[C@@H]2O)O[C@@H](C)[C@@H]1O; InChIKey KXTSABXLDGUXAE-BNESJGNISA-L

KEGG C11921; MetaCyc CPD-13945

Formed in:
- S-Adenosyl-L-methionine + dTDP-L-olivose <=> S-Adenosyl-homocysteine + H+ + dTDP-L-oleandrose (rxn04294)
Consumed in:
- dTDP-L-oleandrose + Avermectin B2a aglycone <=> H+ + dTDP + Avermectin B2a monosaccharide (rxn04345, EC 2.4.1.-)
- dTDP-L-oleandrose + Avermectin B2a monosaccharide <=> H+ + dTDP + Avermectin B2a (rxn04346, EC 2.4.1.-)
- dTDP-L-oleandrose + Avermectin A2a aglycone <=> H+ + dTDP + Avermectin A2a monosaccharide (rxn04347, EC 2.4.1.-)
- dTDP-L-oleandrose + Avermectin A2a monosaccharide <=> H+ + dTDP + Avermectin A2a (rxn04348, EC 2.4.1.-)
- dTDP-L-oleandrose + Avermectin B1a aglycone <=> H+ + dTDP + Avermectin B1a monosaccharide (rxn04349, EC 2.4.1.-)
- dTDP-L-oleandrose + Avermectin B1a monosaccharide <=> H+ + dTDP + Avermectin B1a (rxn04350, EC 2.4.1.-)
- dTDP-L-oleandrose + Avermectin A1a aglycone <=> H+ + dTDP + Avermectin A1a monosaccharide (rxn04351, EC 2.4.1.-)
- dTDP-L-oleandrose + Avermectin A1a monosaccharide <=> H+ + dTDP + Avermectin A1a (rxn04352, EC 2.4.1.-)
- dTDP-L-oleandrose + Avermectin B2b aglycone <=> H+ + dTDP + Avermectin B2b monosaccharide (rxn04353, EC 2.4.1.-)
- dTDP-L-oleandrose + Avermectin B2b monosaccharide <=> H+ + dTDP + Avermectin B2b (rxn04354, EC 2.4.1.-)
- dTDP-L-oleandrose + Avermectin A2b aglycone <=> H+ + dTDP + Avermectin A2b monosaccharide (rxn04355, EC 2.4.1.-)
- dTDP-L-oleandrose + Avermectin A2b monosaccharide <=> H+ + dTDP + Avermectin A2b (rxn04356, EC 2.4.1.-)
- dTDP-L-oleandrose + Avermectin B1b aglycone <=> H+ + dTDP + Avermectin B1b monosaccharide (rxn04357, EC 2.4.1.-)
- dTDP-L-oleandrose + Avermectin B1b monosaccharide <=> H+ + dTDP + Avermectin B1b (rxn04358, EC 2.4.1.-)
- dTDP-L-oleandrose + Avermectin A1b aglycone <=> H+ + dTDP + Avermectin A1b monosaccharide (rxn04359, EC 2.4.1.-)
- dTDP-L-oleandrose + Avermectin A1b monosaccharide <=> H+ + dTDP + Avermectin A1b (rxn04360, EC 2.4.1.-)